TTN
Type: protein
Organism: Homo sapiens
Identifier: Q8WZ42
Protein name: Titin

Curated causal relations that act on it:
cyclosporin A (chemical) up-regulates TTN (indirect).
  Evidence (PMID 17636278; Homo sapiens; Regulation of transcription): Cyclosporine A induces titin expression via MAPK/ERK signalling and improves proliferative and invasive potential of human trophoblast cells.

TCAP (Telethonin) up-regulates the activity of TTN by binding.
  Evidence (PMID 32937135; Homo sapiens, skeletal muscle): TCAP, a core sarcomeric component capping the titin proteins, was identified as a positive hit (Figure 1A). TCAP is a small (19 kDa), highly abundant cytoplasmic protein expressed exclusively in skeletal muscle and the heart (Valle et al., 1997). TCAP interacts with titin through its N-terminal beta sheet to anchor titin to the Z-disc

MAPK1 (Mitogen-activated protein kinase 1) up-regulates the quantity of TTN by phosphorylation.
  Evidence (PMID 26682816; Homo sapiens): ERK2 phosphorylates three serines in titin's N2B-Us: S3918, S3960, and S4010 (the latter of which is well conserved) ().

PRKCA (Protein kinase C alpha type) up-regulates the activity of TTN by phosphorylation.
  Evidence (PMID 19679839; Homo sapiens): In summary, titin is a PKC substrate with PKCalpha phosphorylating predominately the full-length titin molecule. Mechanical experiments with skinned LV myocardium revealed that PKCalpha significantly increases titin based passive tension, an effect that is reversed by PP1.